Ortholog: Xaa-Xaa-Pro tripeptidyl-peptidase
KEGG ortholog K18574
Symbol: ptpA
EC: 3.4.14.12

Functional classification
  KEGG Orthology (KO) > Brite Hierarchies > Protein families: metabolism > Peptidases and inhibitors
  Enzymes > 3. Hydrolases > 3.4  Acting on peptide bonds (peptidases) > 3.4.14  Dipeptidyl-peptidases and tripeptidyl-peptidases > 3.4.14.12  Xaa-Xaa-Pro tripeptidyl-peptidase
  Peptidases and inhibitors > Serine peptidases > Family S9: prolyl oligopeptidase family

References
  Banbula A et al. Prolyl tripeptidyl peptidase from Porphyromonas gingivalis. A novel enzyme with possible pathological implications for the development of periodontitis. J Biol Chem 274:9246-52 (1999) doi:10.1074/jbc.274.14.9246
